A compound

## Properties
* Formula: C25H26O4
* Exact mass: 390.1831
* Mol weight: 390.4715

## Classification
* Lipids > PK  Polyketides > PK12 Flavonoids > PK1211 Flavones and Flavonols

The compound described above: 6,8-Di-(3,3-dimethylallyl)chrysin
KEGG compound C11573
Also called: 6,8-Di-DMA-chrysin; 6,8-Di-(3,3-DMA)chrysin

## Cross-references
* PubChem: 13738
* ChEBI: 2155
* NIKKAJI: J1.496.154B
